Organisms with evidence: Gossypium barbadense, Gossypium arboreum, Gossypium hirsutum
Source: PlantCyc 17.0

Steps:
1. (2E,6E)-farnesyl pyrophosphate => (+)-δ-cadinene + pyrophosphate (EC 4.2.3.13)
   enzyme: (+)-δ-cadinene synthase [Gossypium arboreum], encoded by CAD1-C1, CAD1-A; evidence: PMID 8554317, 8904844, 10787059. Note: The enzyme is encoded by a large multi-gene family in cotton. CAD1-C1, CAD1-C14 and CAD1-A are a few among the characterized. CAD1-C1 and CAD1-C14 share 97% amino acid identity, whereas CAD1-A shares 80% identity with CAD1-C1 and CAD1-C14. Expression of all three genes was induced by fungal pathogen Verticillium dahliae in cell culture [PMID 8554317, 8904844]. However, in the whole plant, particularly in stems, only CAD1-A, not the CAD1-C genes, was induced after the pathogen treatment. CAD1-A and CAD1-C were both expressed in roots, from the second day post germination to the seventh day investigated. Transcripts of the two gene classes were however only detected in cotyledons in the first day after germination. The enzyme activities of recombinant proteins CAD1-A and CAD1-C expressed in E. coli are similar except for the pH optimum and the requirement for Mg2+. The pH optimum of CAD1-A was 8.7, dropped to 80% at pH 7, then to 62% at pH 6.75. The pH optimum of CAD1-C was 7-7.5, dropped to 60% at pH 8.7. The optimum enzyme activity of CAD1-A required 2.5 mM MgCl2, whereas CAD1-C required 15 mM MgCl2 [PMID 8554317, 8904844].
   enzyme: (+)-δ-cadinene synthase [Abies grandis], encoded by f-δsel1 (AG4); evidence: PMID 9442047. Note: δ-Selinene synthase is primarily involved in the biosynthesis of sesquiterpenes in Abies grandis (Grand Fir) but has been shown to produce a range of monoterpenes when incubated in the presence of geranyl diphosphate. Sesquiterpenes detected (in decreasing amounts): (+)-δ-selinene (25.3%), (E,E)-germacrene B (17.4%), guaia-6,9-diene (9.7%), germacrene A (6.7%), (+)-δ-amorphene (6.4%), germacrene C (3.4%), (-)-α-amorphene (2.7%), α-selinene (1.7%), (-)-β-caryophyllene (1.5%), (+)-δ-cadinene (1.4%), (Z,E)-germacrene B (1.3% tentative assignment), seli-3,7(11)-diene (1.2%), (-)-germacrene D (0.8%), α-humulene (0.7%), (S)-β-bisabolene (0.7%), sibirene (0.7%), α-guaiene (0.2%), (+)-α-cadinene (0.2%), α-ylangene (0.1%) and α-copaene (0.1%). Several additional unknown sesquiterpenes were detected in minor amounts (less than 1%). Monoterpenes detected (in decreasing amounts): (4S)-limonene (41.2%), (Z)-β-ocimene (22.4%), β-myrcene (15.1%), terpinolene (9.3%), (E)-β-ocimene (6.0%), α-terpinene (3.6%), γ-terpinene (2.4%) and several others detected in minor amounts (less than 1%).
2. (+)-δ-cadinene + a reduced [NADPH-hemoprotein reductase] + dioxygen => 8-hydroxy-(+)-δ-cadinene + an oxidized [NADPH-hemoprotein reductase] + H2O (EC 1.14.14)
   enzyme: (+)-δ-cadinene-8-hydroxylase [Gossypium arboreum], encoded by CYP706B1; evidence: PMID 11696190. Note: The enzyme is encoded by a single copy gene in the diploid cotton genome. Gene expression in cell culture was induced by fungal (Verticillium dahliae) elicitor. Recombinant protein was expressed in yeast. The highest enzyme activity was detected with NADPH. When NADPH was replaced by NADH, the activity was reduced by 65%.
3. 8-hydroxy-(+)-δ-cadinene => desoxyhemigossypol
   no enzyme is linked to this step in the database
4. S-adenosyl-L-methionine + desoxyhemigossypol => H+ + desoxyhemigossypol-6-methyl ether + S-adenosyl-L-homocysteine (EC 2.1.1)
   enzyme: desoxyhemigossypol-6-O-methyltransferase [Gossypium barbadense], encoded by G-10459; inhibited by Cu2+, p-chloromercuribenzoate, Co2+, iodoacetamide, Mn2+, Zn2+
5. desoxyhemigossypol-6-methyl ether + dioxygen + H2O => hemigossypol-6-methyl ether + hydrogen peroxide
   no enzyme is linked to this step in the database
6. hemigossypol-6-methyl ether + dioxygen => gossypol-6,6'-dimethyl ether + H2O (EC 1.10.3.2)
   no enzyme is linked to this step in the database
7. desoxyhemigossypol + dioxygen + H2O => hemigossypol + hydrogen peroxide
   no enzyme is linked to this step in the database
   follows step 3
8. hemigossypol + dioxygen => gossypol + H2O (EC 1.10.3.2)
   no enzyme is linked to this step in the database

Genes (5): CAD1-C1, f-δsel1, CAD1-A, CYP706B1, G-10459

Pathway name: gossypol biosynthesis

Identifier: PWY-5773
Pathway class: Sesquiterpenoid Biosynthesis
Expected taxonomic range: Gossypium
References: PMID 12009981, 11696190, 8554317, 8904844, 2667706, 16255680

Summary:
Gossypol is a yellow pigment. It presents in roots, foliar tissues and seeds of cotton. Gossypols and related terpenoids are stored in the gossypol glands which are characteristic of all cotton plants. Gossypol along with its precursors hemigossypol and desoxyhemigossypol, are dominant phytoalexins protecting cultivated cotton plants against economically important diseases such as verticillium wilt caused by fungi. Co-existing with gossypol is its methyl ether. The methyl ethers of gossypol and its related terpenoids are less toxic to pathogens and herbivorous insects. Gossypol has also been known toxic to monogastric animals (non-ruminants) for long time. In more recent years, it was also found toxic and causes death of ruminants live stocks[PMID 2667706]. The toxicity of gossypol in cotton seeds renders their value as a feed which is a misfortune given that cotton seed contains over 30% proteins and 30% oils. Gossypol also holds medicinal potentials as a male antifertility agent, and as antitumour, antiviral and antioxidant drugs[PMID 16255680]. (+)-δ-cadinene synthase catalyzes the first committed step in gossypol biosynthesis, converting FPP to (+)-δ-cadinene. (+)-δ-cadinene is consequently hydroxylated at the C-8 position leading to 8-hydroxy-(+)-δ-cadinene. Via yet uncharacterized steps, 8-hydroxy-(+)-δ-cadinene is converted to desoxyhemigossypol, which is a branching point leading to both gossypol and methylated gossypol. Methylation of desoxyhemigossypol is catalyzed by a highly specific methyltransferase, desoxyhemigossypol-6-O-methyltransferase. Modulation at this enzyme by the cotton plant may present a control for the relevant level of methylated and unmethylated terpenoids that affects the plant's resistance to pathogens and insects[PMID 12009981].
